Ligand: LXA4 (made or released through Alox5+Alox5ap+Ltc4s)
Organism: Mus musculus

Receptors in cell-cell communication lists:
Fpr-rs3 (Formyl peptide receptor-related sequence 3): listed by CellChatDB v2; LXA4 signalling; non-protein signaling; PMID 33082511
Fpr-rs4 (Formyl peptide receptor-related sequence 4): listed by CellChatDB v2; LXA4 signalling; non-protein signaling; PMID 33082511
Fpr-rs6 (Formyl peptide receptor-related sequence 6): listed by CellChatDB v2; LXA4 signalling; non-protein signaling; PMID 33082511
Fpr-rs7 (Formyl peptide receptor-related sequence 7): listed by CellChatDB v2; LXA4 signalling; non-protein signaling; PMID 33082511
Fpr2 (Formyl peptide receptor 2): listed by CellChatDB v2; LXA4 signalling; non-protein signaling; PMID 33082511
Fpr3: listed by CellChatDB v2; LXA4 signalling; non-protein signaling; PMID 33082511